A compound

[Properties]
  Formula: C20H32O3
  Exact mass: 320.2351
  Mol weight: 320.47

[Reactions]
  Arachidonate + [Reduced NADPH---hemoprotein reductase] + Oxygen <=> this compound + [Oxidized NADPH---hemoprotein reductase] + H2O (R07046, EC 1.14.14.1, 1.14.14.80)

[Pathways]
  Arachidonic acid metabolism (map00590)
  Metabolic pathways (map01100)

[Classification]
  Lipids > FA  Fatty acyls > FA03 Eicosanoids > FA0306 Hydroxy/hydroperoxyeicosatetraenoic acids

This compound is 19(S)-HETE.
KEGG compound C14749
Also called: (19S)-Hydroxyeicosatetraenoic acid; (19S)-Hydroxyicosatetraenoic acid; (19S)-Hydroxy arachidonic acid

[Cross-references]
  CAS: 79551-85-2
  PubChem: 17395747
  ChEBI: 34185
  LIPIDMAPS: LMFA03060074
  J-GLOBAL: J455.067F
